Relations of Homo sapiens LINC01497 in Comparative Toxicogenomics Database, through Pathway Commons

LINC01497 is affected by sodium arsenite [PMID 29301061].